ENO2 (enolase 2 (gamma, neuronal))
Signalling relations curated in SPIKE. Organism: Homo sapiens.

Interacts with: ENSA (IP) [PMID 16169070]; MAP4 (IP) [PMID 16169070]; NAT9 (IP) [PMID 16169070]; BMERB1 (Y2H) [PMID 16169070, 17145710]; HSF1 (IP) [PMID 16169070]; IL17B (IP) [PMID 16169070]; HK1 (IP) [PMID 16169070]; C6orf47 (IP) [PMID 16169070]; TUBA4A (IP) [PMID 16169070]; SNUPN (IP) [PMID 16169070]; SIGIRR (Y2H) [PMID 16169070, 17145710]; ST3GAL2 (IP) [PMID 16169070]; UBE2C (IP) [PMID 16169070]; HABP4 (IP) [PMID 16169070]; ANXA11 (IP) [PMID 16169070]; NDUFS7 (IP) [PMID 16169070]